MNXR186546: 7-deoxyloganate 7-hydroxylase

Reaction: loganin (MNXM1570) + Flavin (MNXM729101) + H2O (WATER) = 7-deoxyloganin (MNXM6965) + Reduced flavin (MNXM728242) + O2 (MNXM735438)
Not balanced or not checked.
EC numbers: 1.14.14.85 (7-deoxyloganate 7-hydroxylase)

The same reaction in each source database:
- ModelSEED rxn45858: O2 + Deoxyloganin + Reduced flavin = H2O + H+ + Loganin + Flavin
